Kinetic measurements of one enzymatic reaction
Homo sapiens: thrombin (EC 3.4.21.5). Source: Development of broad-spectrum halomethyl ketone inhibitors against coronavirus main protease 3CL(pro) (PMID 18611220).
  - forward direction; inhibited by Benzyl N-[(2S)-4-chloro-1-naphthalen-2-yl-3-oxobutan-2-yl]carbamate; rate law Inhibition; pH 7.4, 25 °C; concentration(Sar-Pro-Arg p-nitroanilide dihydrochloride) 0.000208 M, concentration(Benzyl N-[(2S)-4-chloro-1-naphthalen-2-yl-3-oxobutan-2-yl]carbamate) 0 to 0.0001 M, concentration(unknown compound) 2.5e-08 M, Ki(Benzyl N-[(2S)-4-chloro-1-naphthalen-2-yl-3-oxobutan-2-yl]carbamate) 7.2e-05 ± 2e-05 M
  - forward direction; inhibited by Benzyl [(2S)-4-chloro-1-(4-fluorophenyl)-3-oxobutan-2-yl]carbamate; rate law Inhibition; pH 7.4, 25 °C; concentration(Sar-Pro-Arg p-nitroanilide dihydrochloride) 0.000208 M, concentration(Benzyl [(2S)-4-chloro-1-(4-fluorophenyl)-3-oxobutan-2-yl]carbamate) 0 to 0.0001 M, concentration(unknown compound) 2.5e-08 M, Ki(Benzyl [(2S)-4-chloro-1-(4-fluorophenyl)-3-oxobutan-2-yl]carbamate) 0.00015 ± 3e-05 M

Reaction: H2O + Sar-Pro-Arg p-nitroanilide dihydrochloride <-> 4-Nitroaniline + Sar-Pro-Arg (SABIO-RK)